ID signaling pathway
Mus musculus pathway, WikiPathways WP512
This pathway was inferred from Homo sapiens pathway WP53(r20789)] with a 87% conversion rate.
Classified as: Inhibitor of DNA binding signaling pathway

Inhibitor of DNA binding (ID) proteins are members of the helix-loop-helix (HLH) family of proteins which lack a DNA binding domain themselves but bind to other family members inhibiting their DNA binding capacity. This family of proteins is comprised of IDs 1, 2, 3 and 4. They can be stimulated by ligands such as the Vascular Endothelial Growth Factor (VEGF), TGF beta and the T cell receptor.

Source: NetPath http://www.netpath.org/pathways?path_id=NetPath_5

NetPath 5; cellmap:5 - Id Signaling Pathway
The Id Signaling Pathway was kindly reviewed by Jonathan Perk and other members of Robert Benezra’s lab. This cancer signaling pathway is available at Cancer Cell Map (http://cancer.cellmap.org) and NetPath (http://www.netpath.org) and is part of a collaborative project between the Computational Biology Center at Memorial Sloan-Kettering Cancer Center (http://cbio.mskcc.org), PandeyLab at Johns Hopkins University (http://pandeylab.igm.jhmi.edu) and Institute of Bioinformatics (http://www.ibioinformatics.org).  If you use this pathway, you must cite the Cancer Cell Map and NetPath websites until the pathway is published.

http://cancer.cellmap.org; http://www.netpath.org

How the pathway is wired (the order is not curated; it follows the arrows of the diagram):
1. D leads to Smad1
2. Smad5 leads to Smad5 (dashed line)
3. Smad4 leads to Smad4 (dashed line)
4. Smad1 leads to Smad1 (dashed line)
5. Id2 leads to Msc
6. Id2 leads to Elk1
7. Id2 leads to Id2
8. Id2 leads to Tcfe2a (Tcf3)
9. Id2 leads to Myog
10. Id2 leads to Cdk2
11. Id2 leads to Pax8
12. Id2 leads to Pax2
13. Cdk2 leads to Id2
14. Cdk2 leads to Id3
15. Cdk2 leads to Ccna2
16. Cdk2 leads to Ccne1
17. Id3 -- P
18. Id3 leads to Cdk2
19. D -- Igf1r
20. D leads to Irs1
21. Irs1 leads to PI3K
22. Bmpr2 -- D
23. Acvrl1 -- D
24. D -- TCR
25. D leads to LCK
26. LCK leads to RAS
27. RAS leads to MAPK
28. MAPK leads to ERK
29. Atf3 leads to Smad3
30. Ctnnb1 leads to Id1
31. Id1 leads to Psmd4
32. Id1 leads to Tert
33. Id1 leads to Nfkb1
34. Id1 leads to Rela
35. Id1 leads to Elk1
36. P -- Id2
37. P -- Rb1

Also drawn, without a connecting line: Atf3; Smad3

Members (52): Id1, Id2, Id3, Id4, Rb1, Rbl2, Rbl1, Tcf3, Myod1, Cdk2, Ccna2, Ccne1, Elk1, Elk4, Elk3, Psmd4, Hes1, Pax5, Pax2, Pax8, Myf5, Myf6, Myog, Tcf12, Srebf1, Msc, Bmp2, Bmpr2, Vegfa, Flt1, Kdr, Smad1, Smad4, Smad5, Atf3, Smad3, Tgif1, Acvrl1, Lck, ras, Igf1r, Igf1, Irs1, Ctnnb1, Tert, Nfkb1, Rela, Bmp6, Cd40lg, Ngf, Egf, Tcf7l2

Diagram labels: CY -> NU; Accession Number: NetPath 5; cellmap:5; Receptor; Ligand; Molecule in the Pathway; Proteins in a complex interaction; Enzyme complex; (Protein-protein interaction); Reaction through unknown mechanisms/molecules; Autophosphorylation; Acetylation; Deacetylation; Glycosylation; Methylation; Demethylation; Palmitoylation; Phosphorylation; Dephosphorylation; Proteolytic cleavage; Sumoylation; Desumoylation; Ubiquitination; Deubiquitination; Activation; Inhibition; Recruitment; Control; Translocation; Cytoplasm; Extracellular; Endosome; Endoplasmic reticulum; Golgi apparatus; Mitochondria; Nucleus; Plasma membrane